Caption: Integrated transcriptomic and metabolomic analysis of the flavonoid biosynthesis pathway. A Flavonoid biosynthesis and metabolic pathway of walnut. B Interaction Network Analysis of genes and metabolism. Red lines represent positive correlations and blue dashed lines represent negative correlations
Paper: Integrated metabolomic and transcriptomic dynamic profiles of endopleura coloration during fruit maturation in three walnut cultivars. Hengzhao Liu, et al. BMC Plant Biol. 2024;24(NA). PMC10865529, F4
Pathway figure: Integrated transcriptomic and metabolomic analysis of the flavonoid biosynthesis pathway
